MNXR197242: 2-hydroxy-3-oxopropionate reductase

Reaction: (R)-glycerate (MNXM1136254) + NAD(P) (MNXM137) = (2R)-tartronate semialdehyde (MNXM1559988) + NAD(P)H (MNXM162231)
Not balanced or not checked.
Compounds:
- (R)-glycerate (MNXM1136254; chebi:16659), C3H5O4, charge -1, SMILES O=C([O-])[C@H](O)CO
- NAD(P) (MNXM137; metacycM:NAD-P-OR-NOP), C21H25N7O14P2*, charge -1, SMILES [*]O[C@@H]1[C@H](O)[C@@H](COP(=O)([O-])OP(=O)([O-])OC[C@H]2O[C@@H]([N+]3=CC=CC(C(N)=O)=C3)[C@H](O)[C@@H]2O)O[C@H]1N1C=NC2=C(N)N=CN=C21
- (2R)-tartronate semialdehyde (MNXM1559988; metacycM:CPD-26279), C3H3O4, charge -1, SMILES O=C[C@@H](O)C(=O)[O-]
- NAD(P)H (MNXM162231; metacycM:NADH-P-OR-NOP), C21H26N7O14P2*, charge -2, SMILES [*]O[C@@H]1[C@H](O)[C@@H](COP(=O)([O-])OP(=O)([O-])OC[C@H]2O[C@@H](N3C=CCC(C(N)=O)=C3)[C@H](O)[C@@H]2O)O[C@H]1N1C=NC2=C1N=CN=C2N
EC numbers: 1.1.1.60 (2-hydroxy-3-oxopropionate reductase)

The same reaction in each source database:
- MetaCyc TSA-REDUCT-RXN: D-glycerate + NAD(P)+ <= (2R)-tartronate semialdehyde + NAD(P)H + H+
